Organism: Homo sapiens

Steps in order:

1. SLC35D2 exchanges UDP-GlcNAc for UMP
UDP-GlcNAc [cytosol] + UMP [Golgi lumen] → UDP-GlcNAc [Golgi lumen] + UMP [cytosol]
Catalysed by: SLC35D2 [Golgi membrane], nucleotide-sugar transmembrane transporter activity
The human gene SLC35D2 encodes the UDP-N-acetylglucosamine/UDP-glucose/GDP-mannose transporter (UGTREL8; homolog of Fringe connection protein 1, HFRC1). It resides on the Golgi membrane where it mediates the transport of nucleotide sugars including UDP-GlcNAc into the Golgi lumen in exchange for UMP (Suda et al. 2004, Ishida et al. 2005).
Where:
  UDP-GlcNAc = UDP-N-acetyl-alpha-D-glucosamine(2-)
  UMP = uridine 5'-monophosphate(2-)
PMID: 15607426, 15082721
Next: step 2, step 4
Leads on, in another pathway, to: B3GNT1,2,3,4,7 add GlcNAc to form Keratan-PG

2. EXTL3 dimer transfers GlcNAc to the GAG linker
UDP-GlcNAc + GlcA-Gal-Gal-Xyl-HS proteins → H+ + Heparan-PGs + UDP
Compartment: Golgi lumen
Catalysed by: EXTL2,3 [Golgi membrane], glucuronyl-galactosyl-proteoglycan 4-alpha-N-acetylglucosaminyltransferase activity (EC 2.4.1.223)
Exostosin-like 2 (EXTL2) and Exostosin-like 3 (EXTL3) dimer transfer an N-acetylglucosamine moiety from UDP-GlcNAc to a GlcA-Gal-Gal-Xyl moiety, which is the GAG-linker chain on HS-/DS-/CS-proteoglycans (Kitagawa et al., 1999; Kim et al., 2001; Wilson et al., 2022). Mutations in EXTL3 can cause immunoskeletal dysplasia (ISDNA; MIM:617425; Oud et al., 2017; Volpi et al., 2017).
Where:
  GlcA-Gal-Gal-Xyl-HS proteins = any of GlcA-Gal-Gal-Xyl-AGRN, GlcA-Gal-Gal-Xyl-GPC1, GlcA-Gal-Gal-Xyl-GPC2, GlcA-Gal-Gal-Xyl-GPC3, GlcA-Gal-Gal-Xyl-GPC4, GlcA-Gal-Gal-Xyl-GPC5, GlcA-Gal-Gal-Xyl-GPC6, GlcA-Gal-Gal-Xyl-HSPG2, GlcA-Gal-Gal-Xyl-SDC1, GlcA-Gal-Gal-Xyl-SDC2, GlcA-Gal-Gal-Xyl-SDC3, GlcA-Gal-Gal-Xyl-SDC4
  GlcA-Gal-Gal-Xyl-AGRN: with O-xylosyl-L-serine
  GlcA-Gal-Gal-Xyl-GPC1: with O-xylosyl-L-serine
  GlcA-Gal-Gal-Xyl-GPC2: with O-xylosyl-L-serine
  GlcA-Gal-Gal-Xyl-GPC3: with O-xylosyl-L-serine
  GlcA-Gal-Gal-Xyl-GPC4: with O-xylosyl-L-serine
  GlcA-Gal-Gal-Xyl-GPC5: with O-xylosyl-L-serine
  GlcA-Gal-Gal-Xyl-GPC6: with O-xylosyl-L-serine
  GlcA-Gal-Gal-Xyl-HSPG2: with O-xylosyl-L-serine
  GlcA-Gal-Gal-Xyl-SDC1: with O-xylosyl-L-serine
  GlcA-Gal-Gal-Xyl-SDC2: with O-xylosyl-L-serine
  GlcA-Gal-Gal-Xyl-SDC3: with O-xylosyl-L-serine
  GlcA-Gal-Gal-Xyl-SDC4: with O-xylosyl-L-serine
  Heparan-PGs = any of Heparan-AGRN, Heparan-GPC1, Heparan-GPC2, Heparan-GPC3, Heparan-GPC4, Heparan-GPC5, Heparan-GPC6, Heparan-HSPG2, Heparan-SDC1, Heparan-SDC2, Heparan-SDC3, Heparan-SDC4
  Heparan-AGRN: with O-xylosyl-L-serine
  Heparan-GPC1: with O-xylosyl-L-serine
  Heparan-GPC2: with O-xylosyl-L-serine
  Heparan-GPC3: with O-xylosyl-L-serine
  Heparan-GPC4: with O-xylosyl-L-serine
  Heparan-GPC5: with O-xylosyl-L-serine
  Heparan-GPC6: with O-xylosyl-L-serine
  Heparan-HSPG2: with O-xylosyl-L-serine
  Heparan-SDC1: with O-xylosyl-L-serine
  Heparan-SDC2: with O-xylosyl-L-serine
  Heparan-SDC3: with O-xylosyl-L-serine
  Heparan-SDC4: with O-xylosyl-L-serine
  EXTL2,3 = any of EXTL2:Mg2+, EXTL3 dimer
  EXTL2:Mg2+ = complex of EXTL2, Mn2+
  EXTL3 dimer = complex of 2 EXTL3, 2 Mn2+
PMID: 10318803, 28148688, 11390981, 28132690, 35676258
Follows, from another pathway: SLC35A3 exchanges UDP-GlcNAc for UMP; SLC35B4 mediates the transport of UDP-N-acetylglucosamine into the Golgi lumen; B3GAT dimers transfer GlcA to tetrasaccharide linker
Next: step 3

3. EXT1:EXT2 transfers GlcA to heparan
UDP-GlcA + Heparan-PGs → H+ + Heparan(1)-PGs + UDP
Compartment: Golgi lumen
Catalysed by: EXT1:EXT2 [Golgi membrane], N-acetylglucosaminyl-proteoglycan 4-beta-glucuronosyltransferase activity (EC 2.4.1.225)
The EXT1 subunit of the EXT1:EXT2 complex transfers a glucuronyl (GlcA) moiety from UDP-GlcA to the growing heparan chain of HSPGs. Exostosin 1 and 2 (EXT1 and 2) are dual specificity enzymes which catalyze the addition of N-acetylglucosamine (GlcNAc) and glucuronate (GlcA) to the GAG protein linker sequence. The first addition mediated by the EXT1:EXT2 complex is that of glucuronate, after EXTL2,3 have added the first GlcNAc unit to the linkage sequence. EXT1 and 2 form a heterodimer which translocates to the Golgi apparatus from the ER membrane (McCormick et al. 2000). Defects in EXT1 or 2 cause the hereditary bone disorders multiple exostoses type 1 (MIM:133700) and 2 (MIM:133701) (Wuyts et al. 1998, Bernard et al. 2001).
Where:
  UDP-GlcA = UDP-alpha-D-glucuronate(3-)
  Heparan(1)-PGs = any of Heparan(1)-AGRN, Heparan(1)-GPC1, Heparan(1)-GPC2, Heparan(1)-GPC3, Heparan(1)-GPC4, Heparan(1)-GPC5, Heparan(1)-GPC6, Heparan(1)-HSPG2, Heparan(1)-SDC1, Heparan(1)-SDC2, Heparan(1)-SDC3, Heparan(1)-SDC4
  Heparan(1)-AGRN: with O-xylosyl-L-serine
  Heparan(1)-GPC1: with O-xylosyl-L-serine
  Heparan(1)-GPC2: with O-xylosyl-L-serine
  Heparan(1)-GPC3: with O-xylosyl-L-serine
  Heparan(1)-GPC4: with O-xylosyl-L-serine
  Heparan(1)-GPC5: with O-xylosyl-L-serine
  Heparan(1)-GPC6: with O-xylosyl-L-serine
  Heparan(1)-HSPG2: with O-xylosyl-L-serine
  Heparan(1)-SDC1: with O-xylosyl-L-serine
  Heparan(1)-SDC2: with O-xylosyl-L-serine
  Heparan(1)-SDC3: with O-xylosyl-L-serine
  Heparan(1)-SDC4: with O-xylosyl-L-serine
  EXT1:EXT2 = complex of EXT2, EXT1
PMID: 9463333, 10639137, 11169766
Next: step 4

4. EXT1:EXT2 transfers GlcNAc to the heparan chain
UDP-GlcNAc + Heparan(1)-PGs → Heparan(2)-PGs + H+ + UDP
Compartment: Golgi lumen
Catalysed by: EXT1:EXT2 [Golgi membrane], glucuronosyl-N-acetylglucosaminyl-proteoglycan 4-alpha-N-acetylglucosaminyltransferase activity (EC 2.4.1.224)
The EXT2 subunit of the EXT1:EXT2 complex transfers an N-acetylglucosamine moiety from UDP-GlcNAc to the growing heparan chain of HSPGs. Exostosin 1 and 2 (EXT1 and 2) are dual specificity enzymes which catalyze the addition of N-acetylglucosamine (GlcNAc) and glucuronate (GlcA) to the GAG protein linker sequence. EXT1 and 2 form a heterodimer which translocates to the Golgi apparatus from the ER membrane (McCormick et al. 2000). Defects in EXT1 or 2 cause the hereditary bone disorders multiple exostoses type 1 (MIM:133700) and 2 (MIM:133701) (Wuyts et al. 1998, Bernard et al. 2001).
Where:
  Heparan(2)-PGs = any of Heparan(2)-AGRN, Heparan(2)-GPC1, Heparan(2)-GPC2, Heparan(2)-GPC3, Heparan(2)-GPC4, Heparan(2)-GPC5, Heparan(2)-GPC6, Heparan(2)-HSPG2, Heparan(2)-SDC1, Heparan(2)-SDC2, Heparan(2)-SDC3, Heparan(2)-SDC4
  Heparan(2)-AGRN: with O-xylosyl-L-serine
  Heparan(2)-GPC1: with O-xylosyl-L-serine
  Heparan(2)-GPC2: with O-xylosyl-L-serine
  Heparan(2)-GPC3: with O-xylosyl-L-serine
  Heparan(2)-GPC4: with O-xylosyl-L-serine
  Heparan(2)-GPC5: with O-xylosyl-L-serine
  Heparan(2)-GPC6: with O-xylosyl-L-serine
  Heparan(2)-HSPG2: with O-xylosyl-L-serine
  Heparan(2)-SDC1: with O-xylosyl-L-serine
  Heparan(2)-SDC2: with O-xylosyl-L-serine
  Heparan(2)-SDC3: with O-xylosyl-L-serine
  Heparan(2)-SDC4: with O-xylosyl-L-serine
PMID: 9463333, 10639137, 11169766
Follows, from another pathway: SLC35A3 exchanges UDP-GlcNAc for UMP; SLC35B4 mediates the transport of UDP-N-acetylglucosamine into the Golgi lumen
Next: step 5

5. EXT1:EXT2 transfers GlcA to heparan
UDP-GlcA + Heparan(2)-PGs → Heparan(3)-PGs + H+ + UDP
Compartment: Golgi lumen
Catalysed by: EXT1:EXT2 [Golgi membrane], N-acetylglucosaminyl-proteoglycan 4-beta-glucuronosyltransferase activity (EC 2.4.1.225)
The EXT1 subunit of the EXT1:EXT2 complex transfers a glucuronyl (GlcA) moiety from UDP-GlcA to the growing heparan chain of HSPGs. Exostosin 1 and 2 (EXT1 and 2) are dual specificity enzymes which catalyze the addition of N-acetylglucosamine (GlcNAc) and glucuronate (GlcA) to the GAG protein linker sequence. EXT1 and 2 form a heterodimer which translocates to the Golgi apparatus from the ER membrane (McCormick et al. 2000). Defects in EXT1 or 2 cause the hereditary bone disorders multiple exostoses type 1 (MIM:133700) and 2 (MIM:133701) (Wuyts et al. 1998, Bernard et al. 2001).
Where:
  Heparan(3)-PGs = any of Heparan(3)-AGRN, Heparan(3)-GPC1, Heparan(3)-GPC2, Heparan(3)-GPC3, Heparan(3)-GPC4, Heparan(3)-GPC5, Heparan(3)-GPC6, Heparan(3)-HSPG2, Heparan(3)-SDC1, Heparan(3)-SDC2, Heparan(3)-SDC3, Heparan(3)-SDC4
  Heparan(3)-AGRN: with O-xylosyl-L-serine
  Heparan(3)-GPC1: with O-xylosyl-L-serine
  Heparan(3)-GPC2: with O-xylosyl-L-serine
  Heparan(3)-GPC3: with O-xylosyl-L-serine
  Heparan(3)-GPC4: with O-xylosyl-L-serine
  Heparan(3)-GPC5: with O-xylosyl-L-serine
  Heparan(3)-GPC6: with O-xylosyl-L-serine
  Heparan(3)-HSPG2: with O-xylosyl-L-serine
  Heparan(3)-SDC1: with O-xylosyl-L-serine
  Heparan(3)-SDC2: with O-xylosyl-L-serine
  Heparan(3)-SDC3: with O-xylosyl-L-serine
  Heparan(3)-SDC4: with O-xylosyl-L-serine
PMID: 9463333, 10639137, 11169766
Next: step 6

6. NDST1-4 N-deacetylates GlcNAc residues in heparan
Heparan(3)-PGs + H2O → CH3COO- + Heparan(4)-PGs
Compartment: Golgi lumen
Catalysed by: NDSTs [Golgi membrane], N-acetylglucosamine deacetylase activity (EC 3.5.1.33)
The bifunctional enzymes heparan sulfate N-deacetylase/N-sulfotransferase 1-4 (NDST1-4) catalyse both the N-deacetylation and the N-sulfation of N-acetylglucosamine (GlcNAc) of heparan (Dixon et al. 1995, Duncan et al. 2006, Aikawa & Esko 1999, Aikawa et al. 2001). The N-deacetylation of a GlcNAc residue to a glucosamine residue is shown here.
Where:
  CH3COO- = acetate
  Heparan(4)-PGs = any of Heparan(4)-AGRN, Heparan(4)-GPC1, Heparan(4)-GPC2, Heparan(4)-GPC3, Heparan(4)-GPC4, Heparan(4)-GPC5, Heparan(4)-GPC6, Heparan(4)-HSPG2, Heparan(4)-SDC1, Heparan(4)-SDC2, Heparan(4)-SDC3, Heparan(4)-SDC4
  Heparan(4)-AGRN: with O-xylosyl-L-serine
  Heparan(4)-GPC1: with O-xylosyl-L-serine
  Heparan(4)-GPC2: with O-xylosyl-L-serine
  Heparan(4)-GPC3: with O-xylosyl-L-serine
  Heparan(4)-GPC4: with O-xylosyl-L-serine
  Heparan(4)-GPC5: with O-xylosyl-L-serine
  Heparan(4)-GPC6: with O-xylosyl-L-serine
  Heparan(4)-HSPG2: with O-xylosyl-L-serine
  Heparan(4)-SDC1: with O-xylosyl-L-serine
  Heparan(4)-SDC2: with O-xylosyl-L-serine
  Heparan(4)-SDC3: with O-xylosyl-L-serine
  Heparan(4)-SDC4: with O-xylosyl-L-serine
  NDSTs = any of NDST1, NDST2, NDST3, NDST4
PMID: 11087757, 16343444, 7601448, 9915799
Next: step 7

7. NDST1-4 can sulfate a glucosamine residue in heparan to form heparan sulfate (HS)
Heparan(4)-PGs + 2 PAPS → H+ + HS(1)-PGs + 2 PAP
Compartment: Golgi lumen
Catalysed by: NDSTs [Golgi membrane], heparan sulfate N-sulfotransferase activity (EC 2.8.2.8)
The bifunctional enzymes heparan sulfate N-deacetylases/N-sulfotransferases 1-4 (NDST1-4) catalyse both the N-deacetylation and the N-sulfation of N-acetylglucosamine (GlcNAc) of heparan (Dixon et al. 1995, Duncan et al. 2006, Aikawa & Esko 1999, Aikawa et al. 2001). Once GlcNAc is deacetylated to glucosamine, the NDST enzymes can sulfate it on position 2 (N).
Where:
  PAPS = 3'-phosphonato-5'-adenylyl sulfate(4-)
  HS(1)-PGs = any of HS(1)-AGRN, HS(1)-GPC1, HS(1)-GPC2, HS(1)-GPC3, HS(1)-GPC4, HS(1)-GPC5, HS(1)-GPC6, HS(1)-HSPG2, HS(1)-SDC1, HS(1)-SDC2, HS(1)-SDC3, HS(1)-SDC4
  HS(1)-AGRN: with O-xylosyl-L-serine
  HS(1)-GPC1: with O-xylosyl-L-serine
  HS(1)-GPC2: with O-xylosyl-L-serine
  HS(1)-GPC3: with O-xylosyl-L-serine
  HS(1)-GPC4: with O-xylosyl-L-serine
  HS(1)-GPC5: with O-xylosyl-L-serine
  HS(1)-GPC6: with O-xylosyl-L-serine
  HS(1)-HSPG2: with O-xylosyl-L-serine
  HS(1)-SDC1: with O-xylosyl-L-serine
  HS(1)-SDC2: with O-xylosyl-L-serine
  HS(1)-SDC3: with O-xylosyl-L-serine
  HS(1)-SDC4: with O-xylosyl-L-serine
  PAP = adenosine 3',5'-bismonophosphate(4-)
PMID: 11087757, 16343444, 7601448, 9915799
Follows, from another pathway: SLC35B2,3 exchange cytosolic PAPS with Golgi PAP
Next: step 14, step 8

8. GLCE epimerises GlcA to IdoA
HS(1)-PGs → HS(2)-PGs
Compartment: Golgi lumen
Catalysed by: GLCE dimer [Golgi membrane], heparosan-N-sulfate-glucuronate 5-epimerase activity (EC 5.1.3.17)
As the sulfate content rises, so does the iduronic acid:glucuronic acid ratio. Once glucosamine is sulfated, glucuronic acid (GlcA) is epimerised to iduronic acid (IdoA). The enzyme glucuronyl C5-epimerase (GLCE) mediates this reaction, evidence of function and cellular location coming from mouse studies (Li et al. 2001, Crawford et al. 2001). The distinction between HS and heparin is fairly arbritary but generally, low-sulfated and GlcA-rich polysaccharides are called HS and high-sulfated and IdoA-rich polysaccharides are called heparin. It can be argued that this structure can now be called either heparan sulfate-PG or heparin-PG.
Where:
  HS(2)-PGs = any of HS(2)-AGRN, HS(2)-GPC1, HS(2)-GPC2, HS(2)-GPC3, HS(2)-GPC4, HS(2)-GPC5, HS(2)-GPC6, HS(2)-HSPG2, HS(2)-SDC1, HS(2)-SDC2, HS(2)-SDC3, HS(2)-SDC4
  HS(2)-AGRN: with O-xylosyl-L-serine
  HS(2)-GPC1: with O-xylosyl-L-serine
  HS(2)-GPC2: with O-xylosyl-L-serine
  HS(2)-GPC3: with O-xylosyl-L-serine
  HS(2)-GPC4: with O-xylosyl-L-serine
  HS(2)-GPC5: with O-xylosyl-L-serine
  HS(2)-GPC6: with O-xylosyl-L-serine
  HS(2)-HSPG2: with O-xylosyl-L-serine
  HS(2)-SDC1: with O-xylosyl-L-serine
  HS(2)-SDC2: with O-xylosyl-L-serine
  HS(2)-SDC3: with O-xylosyl-L-serine
  HS(2)-SDC4: with O-xylosyl-L-serine
  GLCE dimer = complex of 2 GLCE
PMID: 11279150, 11274177
Next: step 14, step 9

9. HS2ST1 trimer sulfates IdoA at C2 in heparan sulfate
HS(2)-PGs + PAPS → HS(3)-PGs + H+ + PAP
Compartment: Golgi lumen
Catalysed by: HS2ST1 trimer [Golgi membrane], heparan sulfate 2-sulfotransferase activity (EC 2.8.2)
Human heparan sulfate L-iduronyl 2-O-sulfotransferase 1 (HS2ST1) trimer mediates the transfer of sulfate from PAPS to the C2-position of iduronate (and glucuronate with lesser preference) (Smeds et al. 2010) residues in heparan sulfate (HS) chains of HS proteoglycans (Rong et al. 2000). Mutations in HS2ST1 can cause neurofacioskeletal syndrome (NFSRA, MIM:619194; Schneeberger et al., 2020).
Where:
  HS(3)-PGs = any of HS(3)-AGRN, HS(3)-GPC1, HS(3)-GPC2, HS(3)-GPC3, HS(3)-GPC4, HS(3)-GPC5, HS(3)-GPC6, HS(3)-HSPG2, HS(3)-SDC1, HS(3)-SDC2, HS(3)-SDC3, HS(3)-SDC4
  HS(3)-AGRN: with O-xylosyl-L-serine
  HS(3)-GPC1: with O-xylosyl-L-serine
  HS(3)-GPC2: with O-xylosyl-L-serine
  HS(3)-GPC3: with O-xylosyl-L-serine
  HS(3)-GPC4: with O-xylosyl-L-serine
  HS(3)-GPC5: with O-xylosyl-L-serine
  HS(3)-GPC6: with O-xylosyl-L-serine
  HS(3)-HSPG2: with O-xylosyl-L-serine
  HS(3)-SDC1: with O-xylosyl-L-serine
  HS(3)-SDC2: with O-xylosyl-L-serine
  HS(3)-SDC3: with O-xylosyl-L-serine
  HS(3)-SDC4: with O-xylosyl-L-serine
  HS2ST1 trimer = complex of 3 HS2ST1
PMID: 20554947, 33159882, 10677367
Follows, from another pathway: SLC35B2,3 exchange cytosolic PAPS with Golgi PAP
Next: step 14, step 11, step 10

10. HS3ST1 sulfates GlcN at C3 in heparan sulfate
HS(3)-PGs + PAPS → H+ + HS(4)-PGs + PAP
Compartment: Golgi lumen
Catalysed by: HS3ST1, [heparan sulfate]-glucosamine 3-sulfotransferase activity (EC 2.8.2.30, 2.8.2.23, 2.8.2.29)
Heparan sulfate 3-O-sulfotransferase1 (HS3ST1) transfers sulfate to the 3-OH position on glucosamine (GlcN) residues of heparan sulfate (HS) to form 3-O-sulfated HS. HS3ST1 is the rate limiting enzyme for synthesis of anticoagulant heparan sulfate. Unlike the other members of the HS3ST family, it is probably located in the Golgi lumen (Shworak et al. 1997).
Where:
  HS(4)-PGs = any of HS(4)-AGRN, HS(4)-GPC1, HS(4)-GPC2, HS(4)-GPC3, HS(4)-GPC4, HS(4)-GPC5, HS(4)-GPC6, HS(4)-HSPG2, HS(4)-SDC1, HS(4)-SDC2, HS(4)-SDC3, HS(4)-SDC4
  HS(4)-AGRN: with O-xylosyl-L-serine
  HS(4)-GPC1: with O-xylosyl-L-serine
  HS(4)-GPC2: with O-xylosyl-L-serine
  HS(4)-GPC3: with O-xylosyl-L-serine
  HS(4)-GPC4: with O-xylosyl-L-serine
  HS(4)-GPC5: with O-xylosyl-L-serine
  HS(4)-GPC6: with O-xylosyl-L-serine
  HS(4)-HSPG2: with O-xylosyl-L-serine
  HS(4)-SDC1: with O-xylosyl-L-serine
  HS(4)-SDC2: with O-xylosyl-L-serine
  HS(4)-SDC3: with O-xylosyl-L-serine
  HS(4)-SDC4: with O-xylosyl-L-serine
PMID: 9346953
Follows, from another pathway: SLC35B2,3 exchange cytosolic PAPS with Golgi PAP
Next: step 14, step 12

11. HS3ST2-6 sulfate GlcN at C3 in heparan sulfate
HS(3)-PGs + PAPS → H+ + HS(4)-PGs + PAP
Compartment: Golgi lumen
Catalysed by: HS3ST2-6 [Golgi membrane], [heparan sulfate]-glucosamine 3-sulfotransferase activity (EC 2.8.2.30, 2.8.2.23, 2.8.2.29)
Heparan sulfate 3-O-sulfotransferases (HS3ST2-6), associated with the Golgi membrane, transfer sulfate to the 3-OH position on glucosamine (GlcN) residues of heparan sulfate (HS) to form 3-O-sulfated HS (Shworak et al. 1999, Xia et al. 2002). HS3ST2-6 do not convert non-anticoagulant heparan sulfate to anticoagulant heparan sulfate.
Where:
  HS3ST2-6 = any of HS3ST2, HS3ST3A1, HS3ST3B1, HS3ST5, HS3ST6, HS3ST4
PMID: 12138164, 9346953, 9988767
Follows, from another pathway: SLC35B2,3 exchange cytosolic PAPS with Golgi PAP
Next: step 14, step 12

12. GLCE epimerises more GlcA to IdoA as sulfate content rises
HS(4)-PGs → HS(5)-PGs
Compartment: Golgi lumen
Catalysed by: GLCE dimer [Golgi membrane], heparosan-N-sulfate-glucuronate 5-epimerase activity (EC 5.1.3.17)
As the sulfate content rises, so does the iduronic acid:glucuronic acid ratio. Once glucosamine is sulfated, glucuronic acid (GlcA) is epimerised to iduronic acid (IdoA). The enzyme glucuronyl C5-epimerase (GLCE) mediates this reaction, evidence of function and cellular location coming from mouse studies (Li et al. 2001, Crawford et al. 2001). The distinction between HS and heparin is fairly arbritary but generally, low-sulfated and GlcA-rich polysaccharides are called HS and high-sulfated and IdoA-rich polysaccharides are called heparin. It can be argued that this structure can now be called either heparan sulfate-PG or heparin-PG.
Where:
  HS(5)-PGs = any of HS(5)-AGRN, HS(5)-GPC1, HS(5)-GPC2, HS(5)-GPC3, HS(5)-GPC4, HS(5)-GPC5, HS(5)-GPC6, HS(5)-HSPG2, HS(5)-SDC1, HS(5)-SDC2, HS(5)-SDC3, HS(5)-SDC4
  HS(5)-AGRN: with O-xylosyl-L-serine
  HS(5)-GPC1: with O-xylosyl-L-serine
  HS(5)-GPC2: with O-xylosyl-L-serine
  HS(5)-GPC3: with O-xylosyl-L-serine
  HS(5)-GPC4: with O-xylosyl-L-serine
  HS(5)-GPC5: with O-xylosyl-L-serine
  HS(5)-GPC6: with O-xylosyl-L-serine
  HS(5)-HSPG2: with O-xylosyl-L-serine
  HS(5)-SDC1: with O-xylosyl-L-serine
  HS(5)-SDC2: with O-xylosyl-L-serine
  HS(5)-SDC3: with O-xylosyl-L-serine
  HS(5)-SDC4: with O-xylosyl-L-serine
PMID: 11279150, 11274177
Next: step 14, step 13

13. HS6STs sulfate GlcN at C6 in heparan sulfate/heparin
HS(5)-PGs + PAPS → H+ + PAP + HS/HPIN-PGs
Compartment: Golgi lumen
Catalysed by: HS6STs [Golgi membrane], heparan sulfate 6-sulfotransferase activity (EC 2.8.2)
Heparan-sulfate 6-O-sulfotransferases 1 and 2 (HS3ST1-2) (Habuchi et al. 1998, Habuchi et al. 2003 respectively) catalyze the transfer of sulfate to C6 of the N-sulfoglucosamine residue (GlcNS) of heparan sulfate. A third member HS3ST3 that may also mediate this reaction has been characterised in mouse (Habuchi et al. 2000) but remains uncharacterised in humans. It can be argued that this structure can now be called either heparan sulfate- or heparin-PG. Mutations in HS3ST1 can cause hypogonadotropic hypogonadism (HH13, MIM:614880; Tornberg et al., 2011). Mutations in HS6ST2 can cause the neurodevelopmental disorder named Paganini-Miozzo syndrome (MRXSPM, MIM:301025; Paganini et al., 2019).
Where:
  HS/HPIN-PGs = any of HS(6)-AGRN, HS(6)-GPC1, HS(6)-GPC2, HS(6)-GPC3, HS(6)-GPC4, HS(6)-GPC5, HS(6)-GPC6, HS(6)-HSPG2, HS(6)-SDC1, HS(6)-SDC2, HS(6)-SDC3, HS(6)-SDC4
  HS(6)-AGRN: with O-xylosyl-L-serine
  HS(6)-GPC1: with O-xylosyl-L-serine
  HS(6)-GPC2: with O-xylosyl-L-serine
  HS(6)-GPC3: with O-xylosyl-L-serine
  HS(6)-GPC4: with O-xylosyl-L-serine
  HS(6)-GPC5: with O-xylosyl-L-serine
  HS(6)-GPC6: with O-xylosyl-L-serine
  HS(6)-HSPG2: with O-xylosyl-L-serine
  HS(6)-SDC1: with O-xylosyl-L-serine
  HS(6)-SDC2: with O-xylosyl-L-serine
  HS(6)-SDC3: with O-xylosyl-L-serine
  HS(6)-SDC4: with O-xylosyl-L-serine
  HS6STs = any of HS6ST1, HS6ST2, HS6ST3
PMID: 9535912, 12492399, 10644753, 30471091, 21700882
Follows, from another pathway: SLC35B2,3 exchange cytosolic PAPS with Golgi PAP
Next: step 14

14. Some HSPGs are secreted to the plasma membrane
HSPGs [Golgi lumen] → HSPGs [plasma membrane]
Depending on the nature of the core protein HS-GAGs are attached to, they will either translocate to the cell surface or be secreted into the extracellular matrix (ECM). Here, HS-GAGs are shown to translocate to the cell surface (Kjellen & Lindahl, 1991). The mechanism of transfer from the Golgi apparatus to the cell surface and beyond is unknown but most likely involves the trans-Golgi network.
Where:
  HSPGs = any of HS(1)-PGs, HS(2)-PGs, HS(3)-PGs, HS(4)-PGs, HS(5)-PGs, HS/HPIN-PGs
PMID: 10716625
Leads on, in another pathway, to: HS-GAGs translocate to the lysosome for degradation; proHPSE binds SDC1; Heparanase 2 (HPSE2) binds heparan sulfate proteoglycans

Participating genes (33): AGRN, EXT1, EXT2, EXTL2, EXTL3, GLCE, GPC1, GPC2, GPC3, GPC4, GPC5, GPC6, HS2ST1, HS3ST1, HS3ST2, HS3ST3A1, HS3ST3B1, HS3ST4, HS3ST5, HS3ST6, HS6ST1, HS6ST2, HS6ST3, HSPG2, NDST1, NDST2, NDST3, NDST4, SDC1, SDC2, SDC3, SDC4, SLC35D2

Name of the pathway: HS-GAG biosynthesis
Reactome R-HSA-2022928; GO: heparan sulfate proteoglycan biosynthetic process (GO:0015012)

Parent pathway: Heparan sulfate/heparin (HS-GAG) metabolism

Heparan sulfate (HS) and heparin (sometimes collectively called HS-GAG) chains consist of the variably sulfated repeating disaccharide units heparan (Ido-GlcNAc) or heparosan (GlcA-GlcNAc). Heparin is exclusively made in mast cells whereas HS is made by virtually every type of cell in the body. As the chain length increases, the polysaccharides can undergo modifications such as epimerisation of glucuronic acid to iduronic acid and deacetylation and sulfation of GlcNAc to form sulfated glucosamine (Stringer & Gallagher 1997, Sasisekharan & Venkataraman 2000).
PMID: 11102866, 9251237